HS2ST1 (heparan sulfate 2-O-sulfotransferase 1)
Signalling relations curated in SPIKE. Organism: Homo sapiens.

- Upstream: MYC activates (+) HS2ST1 by transcription regulation. MYC putative target genes [Zeller 2006, PMID 17093053]